Pathway figure: Molecular mechanisms of the role of enhancer of zeste homolog 2 (EZH2) in a polycomb repressive complex 2 (PRC2)‐independent manner
Paper: The noncanonical role of EZH2 in cancer. Jinhua Huang, et al. Cancer Sci. 2021 Apr;112(4):1376-1382. PMC8019201, F3
Text mining of the figure suggests these Homo sapiens genes: CTNNB1, TRIM28, RELA, RELB, EZH2, MYC, TF, AR, JAK3, RORA, GATA4, STAT3

Caption: The molecular mechanisms of the role of enhancer of zeste homolog 2 (EZH2) in a polycomb repressive complex 2 (PRC2)‐independent manner. A, EZH2 acts as a transcriptional coactivator by forming complexes with other transcription factors. B, EZH2 acts as a transcription factor via directly binding to the target genes’ promoter. C, The phosphorylation of EZH2 turns it from a chromatin silencer to a transcriptional coactivator. D, EZH2 can methylate or phosphorylate nonhistone substrates to regulate gene silencing and transactivation in a PRC2‐dependent or ‐independent manner. E, EZH2 binds to internal ribosome entry site 1 (IRES1) of p53 mRNA to promote the expression of p53 protein. F, EZH2 forms a complex with long noncoding RNA (lncRNA) ANRIL and p65 to activate the NF‐κB pathway
